Reaction: fa6coa + 1-isohexadecanoyl-sn-glycerol 3-phosphate = 1,2-diisohexadecanoyl-sn-glycerol 3-phosphate + CoA
Not balanced or not checked.
Compounds:
- fa6coa (MNXM5746; seedM:cpd11441)
- 1-isohexadecanoyl-sn-glycerol 3-phosphate (MNXM9621; seedM:cpd15676)
- 1,2-diisohexadecanoyl-sn-glycerol 3-phosphate (MNXM6581; seedM:cpd15682)
- CoA (MNXM727276; chebi:57287), C21H32N7O16P3S, charge -4, SMILES CC(C)(COP(=O)([O-])OP(=O)([O-])OC[C@H]1O[C@@H](N2C=NC3=C2N=CN=C3N)[C@H](O)[C@@H]1OP(=O)([O-])[O-])[C@@H](O)C(=O)NCCC(=O)NCCS

The same reaction in each source database:
- ModelSEED: fa6coa + 1-isohexadecanoyl-sn-glycerol 3-phosphate = CoA + H+ + 1,2-diisohexadecanoyl-sn-glycerol 3-phosphate

Names: isohexadecanoyl-1-acylglycerol-3-phosphate O-acyltransferase; 1-acylglycerol-3-phosphate O-acyltransferase
EC numbers: 2.3.1.51 (1-acylglycerol-3-phosphate O-acyltransferase)
Source identifiers: ModelSEED rxn10219
MetaNetX MNXR136215
